emilin3b (ZFIN:ZDB-GENE-080612-3)
GO-CAM causal activity model. Organism: Danio rerio.

Annotated activities:
- emilin3b acts causally upstream of or within notochord morphogenesis [genetic interaction: PMID 24131633]
- emilin3b acts causally upstream of or within muscle cell development [genetic interaction: PMID 24131633]
- emilin3b acts causally upstream of or within regulation of smoothened signaling pathway [genetic interaction: PMID 24131633]